# Shakosaito
KEGG drug D09110
Also called: Sammishakosaito

Properties:
* Component: Digenea, Rhubarb, Glycyrrhiza

Efficacy:
* Ascaricide

Classification:
* Risk category of Japanese OTC drugs > Second-class OTC drugs > TCM formulas > Shakosaito
* Traditional Chinese Medicine in Japan > Formulas > Purgative formulas > Purgative formulas
* Traditional Chinese Medicine in Japan > Formulas > Other formulas > Anthelmintic formulas

Cross-references:
* PubChem: 96025790
